D-ribitol 5-phosphate(2-) (Homo sapiens): relations recorded in HumanCyc
These relations were computed from reaction records, so a cited paper may support only one of the underlying steps.

D-ribitol 5-phosphate(2-) is used to produce CDP-ribitol(2-).
D-ribitol 5-phosphate(2-) reacts with CTP(4-).